# C1a-C2a:*-*:C2c-C2y; C1b-C1y:O2b+*+*-*+C1y+C1y:C2b-C2x; C2b-C1y:*-C1y:C1b+C2c-C1x+C1c; C2b-C1y:*-C1y:C1b+C2c-C1x+C2y; C2c-C1c:*-*:C1a+C1a+C2b-C1a+C1a+C1y
KEGG reaction class RC02580 (atom-type changes at the reaction centre, the different atoms and the matched atoms)

Substrate-product pairs
  2-cis,6-trans-Farnesyl diphosphate / (-)-gamma-Cadinene

Reactions
  2-cis,6-trans-Farnesyl diphosphate <=> (-)-gamma-Cadinene + Diphosphate (R09610)
